propanol degradation (BRENDA pathway; reactions matched in BKMS-react)

- alcohol dehydrogenase (EC 1.1.1.1) [Homo sapiens ADH1A, ADH1B, ADH1C, ADH6, ADH7, ADH5; Mus musculus Adh1, Adh7, Adh5; Saccharomyces cerevisiae S288C ADH1, ADH2, ADH3, ADH4, ADH5, SFA1; Escherichia coli K-12 yiaY, adhE, adhP, eutG, frmA; Arabidopsis thaliana ADH1, At1g22430, At1g22440, At1g32780, At1g64710, At4g22110, At5g24760, At5g42250, ADH2]; glycerol 2-dehydrogenase (NADP+) (EC 1.1.1.156) [Saccharomyces cerevisiae S288C GCY1]; carbonyl reductase (NADPH) (EC 1.1.1.184) [Homo sapiens CBR1, CBR3, DHRS4; Mus musculus Cbr1, Cbr2, Cbr3, Dhrs4]; alcohol dehydrogenase (NADP+) (EC 1.1.1.2) [Homo sapiens AKR1A1, AKR7A3; Mus musculus Akr1a1; Saccharomyces cerevisiae S288C ADH6, ADH7, YPR1; Escherichia coli K-12 ahr, dkgA, dkgB, gpr, yahK, yeaE, yqhD]; (R,R)-butanediol dehydrogenase (EC 1.1.1.4) [Homo sapiens SORD; Saccharomyces cerevisiae S288C BDH1; Bacillus subtilis subsp. subtilis str. 168 bdhA]; alcohol dehydrogenase [NAD(P)+] (EC 1.1.1.71) [Homo sapiens CBR1; Mus musculus Cbr1]; isopropanol dehydrogenase (NADP+) (EC 1.1.1.80); (R)-specific secondary alcohol dehydrogenase (NADH) (EC 1.1.1.B4): propan-2-ol + NADP+ = acetone + NADPH + H+
   note: natural substrates
   ids: KEGG R01550; MetaCyc ISOPROPANOL-DEHYDROGENASE-NADP+-RXN; SABIO-RK 1709; BRENDA BR29340
- propionate CoA-transferase (EC 2.8.3.1); glutaconate CoA-transferase (EC 2.8.3.12); 5-hydroxypentanoate CoA-transferase (EC 2.8.3.14); succinyl-CoA:acetate CoA-transferase (EC 2.8.3.18): acetyl-CoA + propanoate = acetate + propanoyl-CoA
   note: natural substrates
   ids: KEGG R00928; MetaCyc PROPIONATE-COA-TRANSFERASE-RXN; SABIO-RK 170; BRENDA BR48124
- acetate-CoA ligase (EC 6.2.1.1) [Homo sapiens ACSS1, ACSS2, ACSS3, DIP2A; Mus musculus Acss1, Acss2, Acss3, Dip2a; Saccharomyces cerevisiae S288C ACS1, ACS2; Escherichia coli K-12 acs; Arabidopsis thaliana ACS, AAE7; Bacillus subtilis subsp. subtilis str. 168 acsA]; propionate-CoA ligase (EC 6.2.1.17) [Homo sapiens ACSS1, ACSS2, ACSM3, ACSS3; Mus musculus Acss1, Acss2, Acsm3, Acss3; Escherichia coli K-12 prpE]; medium-chain acyl-CoA ligase (EC 6.2.1.2) [Homo sapiens ACSM2A, ACSM2B, ACSF2, ACSL3, ACSL6, ACSM1, ACSM3, ACSM4, ACSM5, ACSM6; Mus musculus Acsf2, Acsl3, Acsl6, Acsm1, Acsm2, Acsm3, Acsm4, Acsm5; Arabidopsis thaliana AAE11, AAE7]; phenylacetate-CoA ligase (EC 6.2.1.30) [Escherichia coli K-12 paaK]; 3-hydroxypropionyl-CoA synthase (EC 6.2.1.36); 3-(methylthio)propionyl-CoA ligase (EC 6.2.1.44): ATP + propanoate + CoA = AMP + diphosphate + propanoyl-CoA
   note: two-step reaction (see R01354+R00926); natural substrates
   ids: KEGG R00925; MetaCyc PROPIONATE--COA-LIGASE-RXN; SABIO-RK 1245; BRENDA BR68
- acetaldehyde dehydrogenase (acetylating) (EC 1.2.1.10) [Escherichia coli K-12 mhpF, adhE, eutE]; methylmalonate-semialdehyde dehydrogenase (CoA-acylating) (EC 1.2.1.27) [Homo sapiens ALDH6A1; Mus musculus Aldh6a1; Arabidopsis thaliana ALDH6B2; Bacillus subtilis subsp. subtilis str. 168 iolA]; butanal dehydrogenase (EC 1.2.1.57); propanal dehydrogenase (CoA-propanoylating) (EC 1.2.1.87): propanal + CoA + NAD+ = propanoyl-CoA + NADH + H+
   note: natural substrates
   ids: KEGG R09097; MetaCyc RXN-12736; SABIO-RK 10853; BRENDA BR50602
- alcohol dehydrogenase (EC 1.1.1.1) [Homo sapiens ADH1A, ADH1B, ADH1C, ADH6, ADH7, ADH5; Mus musculus Adh1, Adh7, Adh5; Saccharomyces cerevisiae S288C ADH1, ADH2, ADH3, ADH4, ADH5, SFA1; Escherichia coli K-12 yiaY, adhE, adhP, eutG, frmA; Arabidopsis thaliana ADH1, At1g22430, At1g22440, At1g32780, At1g64710, At4g22110, At5g24760, At5g42250, ADH2]; 2-alkyn-1-ol dehydrogenase (EC 1.1.1.165); long-chain-alcohol dehydrogenase (EC 1.1.1.192); alcohol dehydrogenase (NADP+) (EC 1.1.1.2) [Homo sapiens AKR1A1, AKR7A3; Mus musculus Akr1a1; Saccharomyces cerevisiae S288C ADH6, ADH7, YPR1; Escherichia coli K-12 ahr, dkgA, dkgB, gpr, yahK, yeaE, yqhD]; 1,3-propanediol dehydrogenase (EC 1.1.1.202); aldose reductase (EC 1.1.1.21) [Homo sapiens AKR1B1; Mus musculus Akr1b7, Akr1b8, Akr1b1; Saccharomyces cerevisiae S288C GRE3]; methanol dehydrogenase (EC 1.1.1.244); cyclohexanol dehydrogenase (EC 1.1.1.245); 3-methylbutanal reductase (EC 1.1.1.265) [Saccharomyces cerevisiae S288C GRE2]; S-(hydroxymethyl)mycothiol dehydrogenase (EC 1.1.1.306); 3-hydroxyacyl-CoA dehydrogenase (EC 1.1.1.35) [Homo sapiens EHHADH, HSD17B10, HADH; Mus musculus Ehhadh, Hsd17b10, Hadh; Escherichia coli K-12 fadB, fadJ; Arabidopsis thaliana AIM1, MFP2; Bacillus subtilis subsp. subtilis str. 168 fadN]; 3(or 17)beta-hydroxysteroid dehydrogenase (EC 1.1.1.51) [Homo sapiens AKR1C1, AKR1C2, AKR1C4, HSD17B1; Mus musculus Hsd17b1]; glycerol dehydrogenase (EC 1.1.1.6) [Escherichia coli K-12 gldA]; alcohol dehydrogenase [NAD(P)+] (EC 1.1.1.71) [Homo sapiens CBR1; Mus musculus Cbr1]; octanol dehydrogenase (EC 1.1.1.73); lactaldehyde reductase (EC 1.1.1.77) [Escherichia coli K-12 fucO]; (R)-specific secondary alcohol dehydrogenase (NADH) (EC 1.1.1.B4); aldehyde dehydrogenase (NAD+) (EC 1.2.1.3) [Homo sapiens ALDH1A1, ALDH1B1, ALDH3A2, ALDH3B2, ALDH7A1, ALDH9A1, ALDH2; Mus musculus Aldh1a1, Aldh1a7, Aldh1b1, Aldh3a2, Aldh3b2, Aldh3b3, Aldh7a1, Aldh9a1, Aldh2; Saccharomyces cerevisiae S288C ALD2, ALD3, HFD1; Arabidopsis thaliana ALDH22A1, ALDH2B4, ALDH2B7, ALDH2C4, ALDH3F1, ALDH3H1, ALDH3I1, ALDH7B4; Bacillus subtilis subsp. subtilis str. 168 ywdH, aldX, dhaS, aldY]: propanal + NADH + H+ = propanol + NAD+
   note: natural substrates
   ids: KEGG R02377; MetaCyc RXN-13198; SABIO-RK 2321; BRENDA BS165069_WOP
- xanthine dehydrogenase (EC 1.17.1.4) [Homo sapiens XDH; Mus musculus Xdh; Escherichia coli K-12 xdhA, xdhB; Arabidopsis thaliana XDH1, XDH2; Bacillus subtilis subsp. subtilis str. 168 pucA, pucC, pucD, pucE]; aminobutyraldehyde dehydrogenase (EC 1.2.1.19) [Homo sapiens ALDH1A1, ALDH9A1, ALDH2; Mus musculus Aldh1a1, Aldh9a1, Aldh2; Escherichia coli K-12 patD, puuC; Arabidopsis thaliana ALDH10A8, ALDH10A9]; glycolaldehyde dehydrogenase (EC 1.2.1.21) [Escherichia coli K-12 aldA]; lactaldehyde dehydrogenase (EC 1.2.1.22) [Escherichia coli K-12 aldA]; succinate-semialdehyde dehydrogenase (NAD+) (EC 1.2.1.24) [Homo sapiens ALDH2, ALDH5A1; Mus musculus Aldh2, Aldh5a1; Escherichia coli K-12 puuC; Arabidopsis thaliana ALDH5F1]; 2,5-dioxovalerate dehydrogenase (EC 1.2.1.26) [Bacillus subtilis subsp. subtilis str. 168 gucD]; benzaldehyde dehydrogenase (NAD+) (EC 1.2.1.28) [Homo sapiens ALDH1A1, ALDH1B1, ALDH3A1, ALDH3B1; Mus musculus Aldh1a1, Aldh1b1, Aldh3a1, Aldh3b1; Bacillus subtilis subsp. subtilis str. 168 yfmT]; aldehyde dehydrogenase (NAD+) (EC 1.2.1.3) [Homo sapiens ALDH1A1, ALDH1B1, ALDH3A2, ALDH3B2, ALDH7A1, ALDH9A1, ALDH2; Mus musculus Aldh1a1, Aldh1a7, Aldh1b1, Aldh3a2, Aldh3b2, Aldh3b3, Aldh7a1, Aldh9a1, Aldh2; Saccharomyces cerevisiae S288C ALD2, ALD3, HFD1; Arabidopsis thaliana ALDH22A1, ALDH2B4, ALDH2B7, ALDH2C4, ALDH3F1, ALDH3H1, ALDH3I1, ALDH7B4; Bacillus subtilis subsp. subtilis str. 168 ywdH, aldX, dhaS, aldY]; L-aminoadipate-semialdehyde dehydrogenase (EC 1.2.1.31) [Homo sapiens ALDH7A1; Mus musculus Aldh7a1; Saccharomyces cerevisiae S288C LYS2]; aminomuconate-semialdehyde dehydrogenase (EC 1.2.1.32) [Homo sapiens ALDH8A1; Mus musculus Aldh8a1]; retinal dehydrogenase (EC 1.2.1.36) [Homo sapiens ALDH1A1, ALDH1A2, ALDH1A3, ALDH1B1, ALDH2; Mus musculus Aldh1a1, Aldh1a2, Aldh1a3, Aldh1b1, Aldh2]; phenylacetaldehyde dehydrogenase (EC 1.2.1.39) [Escherichia coli K-12 feaB]; aldehyde dehydrogenase (NADP+) (EC 1.2.1.4) [Saccharomyces cerevisiae S288C ALD5, ALD6; Escherichia coli K-12 aldB]; formaldehyde dehydrogenase (EC 1.2.1.46) [Homo sapiens ALDH9A1, ALDH2; Mus musculus Aldh9a1, Aldh2; Bacillus subtilis subsp. subtilis str. 168 yycR]; 4-trimethylammoniobutyraldehyde dehydrogenase (EC 1.2.1.47) [Homo sapiens ALDH9A1; Mus musculus Aldh9a1; Arabidopsis thaliana ALDH10A8, ALDH10A9]; long-chain-aldehyde dehydrogenase (EC 1.2.1.48) [Homo sapiens ALDH3B1, ALDH3B2; Mus musculus Aldh3b1, Aldh3b2]; aldehyde dehydrogenase [NAD(P)+] (EC 1.2.1.5) [Homo sapiens ALDH3A1, ALDH3B1; Mus musculus Aldh3a1, Aldh3b1; Saccharomyces cerevisiae S288C ALD4]; salicylaldehyde dehydrogenase (EC 1.2.1.65); fluoroacetaldehyde dehydrogenase (EC 1.2.1.69); betaine-aldehyde dehydrogenase (EC 1.2.1.8) [Homo sapiens ALDH7A1; Mus musculus Aldh7a1; Escherichia coli K-12 betA, betB; Arabidopsis thaliana ALDH10A8, ALDH10A9; Bacillus subtilis subsp. subtilis str. 168 gbsA]; 2-hydroxymuconate-6-semialdehyde dehydrogenase (EC 1.2.1.85); L-glutamate gamma-semialdehyde dehydrogenase (EC 1.2.1.88) [Homo sapiens ALDH4A1; Mus musculus Aldh4a1; Saccharomyces cerevisiae S288C PUT2; Escherichia coli K-12 putA; Arabidopsis thaliana ALDH12A1; Bacillus subtilis subsp. subtilis str. 168 putC, rocA]; 4-(gamma-glutamylamino)butanal dehydrogenase (EC 1.2.1.99) [Escherichia coli K-12 puuC]; no enzyme assigned: propionaldehyde + NAD+ + H2O = propionate + NADH + H+
   note: natural substrates
   ids: MetaCyc RXN-8946_WOP; SABIO-RK 9833; BRENDA BS189122
- propionate CoA-transferase (EC 2.8.3.1); succinyl-CoA:acetate CoA-transferase (EC 2.8.3.18); acetate CoA-transferase (EC 2.8.3.8) [Escherichia coli K-12 atoA, atoD, ydiF]; butyrate-acetoacetate CoA-transferase (EC 2.8.3.9): acetate + acetoacetyl-CoA = acetyl-CoA + acetoacetate
   note: natural substrates
   ids: KEGG R01359; MetaCyc ACETOACETYL-COA-TRANSFER-RXN; SABIO-RK 1563; BRENDA BS358821
- acetone carboxylase (EC 6.4.1.6): acetone + CO2 + ATP + 2 H2O = acetoacetate + AMP + 2 phosphate
   note: natural substrates
   ids: BRENDA BR33815
- phosphate butyryltransferase (EC 2.3.1.19) [Bacillus subtilis subsp. subtilis str. 168 yqiS]; phosphate propanoyltransferase (EC 2.3.1.222); phosphate acetyltransferase (EC 2.3.1.8) [Escherichia coli K-12 eutD, pta; Bacillus subtilis subsp. subtilis str. 168 pta]: propanoyl-CoA + phosphate = CoA + propanoyl phosphate
   note: natural substrates
   ids: KEGG R00921; MetaCyc PTAALT-RXN; BRENDA BR50416
Gene names in square brackets are Swiss-Prot proteins with that EC number.